Regulon: CtsR regulon
Species: Lactobacillus brevis ATCC 367
Database: RegPrecise 3
Biological process: Heat shock response
Effector: Heat shock
Regulator family: CtsR
Regulator locus tag: LVIS_1701
Regulog: CtsR - Lactobacillaceae
Regulator type: Transcription factor
Regulation mode: repressor
Size: 5 genes in 4 operons
Method: comparative genomics reconstruction; positions are relative to the first gene's start codon

Regulated operons:
- ctsR-clpC. Site: TTAGTCAGCATTAGTCAAATAAGT at -45 (score -1.1). Genes: ctsR (LVIS_1701): Stress and heat shock response transcriptional regulator CtsR, CtsR family; clpC (LVIS_1700): ATP-dependent Clp protease ATP-binding subunit ClpC.
- clpB. Site: TTGGTCAAAAAAGGTCAAATTATT at -139 (score -1.6). Genes: clpB (LVIS_0762): ATP-binding subunit of Clp protease and DnaK/DnaJ chaperones.
- clpE. Site: ATGGTCAAGAAAGGTCAAGCCTTT at -84 (score 0.6). Genes: clpE (LVIS_1554): ATP-dependent Clp protease, ATP-binding subunit ClpE.
- clpP. Site: TTTTGTTTGACCTACTCTGACCTT at -90 (score 6.2). Genes: clpP (LVIS_0654): ATP-dependent Clp protease proteolytic subunit (EC 3.4.21.92).
